Relations of Homo sapiens IER3IP1 in Comparative Toxicogenomics Database, through Pathway Commons
Gene-to-gene relations here were derived automatically, often by joining two papers through a shared chemical. They need not mean that one gene acts on the other.

IER3IP1 has its state changed by AQP7 [PMID 11972053, 32406909]; AQP9 [PMID 11972053, 19341753, 32406909]; AS3MT [PMID 28537708, 32406909]; CTSL [PMID 23968587, 32406909]; GSTO1 [PMID 16930657, 32406909]; PNP [PMID 12928150, 19248796, 32406909]; SLCO1B1 [PMID 16479312, 32406909].
IER3IP1 is affected by Aflatoxin B2 alpha [PMID 30157460]; Delta(9)-tetrahydrocannabinol [PMID 29691375]; Lactic Acid [PMID 30851411]; Resveratrol [PMID 23557933]; all-trans-retinoic acid [PMID 33167477]; aristolochic acid A [PMID 33212167]; arsenite(3-) [PMID 32406909]; benzo[a]pyrene [PMID 30157460]; benzo[a]pyrene diol epoxide I [PMID 20018196]; benzo[e]pyrene [PMID 30157460]; bisphenol A [PMID 25181051, 29275510, 33670352]; copper(II) sulfate [PMID 19549813]; cyclosporin A [PMID 20106945]; dicrotophos [PMID 28302478]; ivermectin [PMID 32959892]; methapyrilene [PMID 30157460].
IER3IP1 is in a complex with G3BP1.